# CHUK
Type: protein
Organism: Homo sapiens
Identifier: O15111
Protein name: Inhibitor of nuclear factor kappa-B kinase subunit alpha

Targets:
- CHUK up-regulates CREBBP by binding. PMID 12789342
- CHUK is a component of IKK-complex (complex). PMID 20300203
- CHUK up-regulates the activity of AMBRA1 by phosphorylation at Ser1043. PMID 30217973
- CHUK up-regulates the activity of BCL3 by phosphorylation at Ser454, Ser122. PMID 28689659
- CHUK up-regulates CREBBP by phosphorylation at Ser1382, Ser1386. PMID 17434128
- CHUK up-regulates the quantity of CTNNB1 by phosphorylation. PMID 22435559
- CHUK up-regulates the activity of CYLD by phosphorylation at Ser441, Ser422. PMID 24614225
- CHUK up-regulates the activity of ESR1 by phosphorylation at Ser118. PMID 15808510
- CHUK up-regulates the activity of IKBKB by phosphorylation at Ser177, Ser181. PMID 10022904
- CHUK up-regulates IRF7 by phosphorylation. PMID 16612387
- CHUK up-regulates the activity of KHDRBS1 by phosphorylation. PMID 23715268
- CHUK up-regulates the activity of MECP2 by phosphorylation at Ser423. PMID 22848609
- CHUK up-regulates the activity of MTOR by phosphorylation at Ser1415. PMID 24990947, PMID 27027448
- CHUK up-regulates NCOA3 by phosphorylation at Ser857. PMID 22505454, PMID 15808510, PMID 15383283
- CHUK up-regulates the activity of NFKB2 by phosphorylation at Ser866, Ser870. PMID 15084608
- CHUK up-regulates the activity of NPM1 by phosphorylation at Ser125. PMID 24290756
- CHUK up-regulates the activity of PIAS1 by phosphorylation at Ser90. PMID 17540171
- CHUK up-regulates the activity of RELA by phosphorylation at Ser536; acting in IKK-complex; target in NfKb-p65/p50. PMID 15611276, PMID 15489227, PMID 10521409
- CHUK up-regulates the activity of STAT1 by phosphorylation. PMID 27992555
- CHUK up-regulates the activity of TAX1BP1 by phosphorylation at Ser666, Ser593. PMID 21765415
- CHUK up-regulates the activity of TP53 by phosphorylation at Ser20. PMID 23343355
- CHUK up-regulates the activity of TP73 by phosphorylation. PMID 22084676
- CHUK down-regulates CCND1 by phosphorylation at Thr286. PMID 16103118
- CHUK down-regulates the activity of CDKN1B by phosphorylation at Ser183. PMID 23602409
- CHUK down-regulates the activity of COPS5 by phosphorylation at Ser201, Thr205. PMID 31950832
- CHUK down-regulates the activity of CYLD by phosphorylation at Ser436, Ser444, Ser432, Ser439, Ser418. PMID 24614225
- CHUK destabilizes ELAVL1 by phosphorylation at Ser304. PMID 23115237
- CHUK down-regulates FOXA2 by phosphorylation at Ser111, Ser107. PMID 22196886
- CHUK down-regulates FOXO (protein family) by phosphorylation at Ser644; acting in IKK-complex. PMID 15084260
- CHUK down-regulates FOXO3 by phosphorylation at Ser644; acting in IKK-complex. PMID 15084260
- CHUK down-regulates the activity of IRF5 by phosphorylation. PMID 19786094
- CHUK destabilizes MAP3K14 by phosphorylation at Thr559. PMID 20501937
- CHUK down-regulates the activity of MTURN by phosphorylation at Ser58. PMID 28704656
- CHUK down-regulates NCOR2 by phosphorylation at Ser2407; acting in IKK-complex. PMID 15494311
- CHUK destabilizes NFKB1 by phosphorylation at Ser932, Ser927, Ser923, Thr931; acting in IKK-complex; target in NfKb-p65/p50. PMID 10469655, PMID 11297557
- CHUK destabilizes NFKBIA by phosphorylation at Ser36, Ser32; acting in IKK-complex. PMID 9346241
- CHUK down-regulates NfKb-p65/p50 (complex) by phosphorylation. PMID 10469655
- CHUK down-regulates the activity of RIPK1 by phosphorylation. PMID 26516792
- CHUK down-regulates TRAF4 by phosphorylation at Ser426. PMID 22547678
- CHUK down-regulates TSC2 by phosphorylation. PMID 18490760